TAK-875
Mus musculus, Comparative Toxicogenomics Database, MeSH C557331

TAK-875 results in increased expression of mRNA:
- Acsbg2, Adam8, Adipoq, Aig1, Alox5, Apod, Atf3, Bcl2l11, Bdkrb2, Brca2, C5ar1, Ccl11, Ccl12, Ccl2, Ccl27a, Ccl3, Ccl4, Ccl6, Ccl7, Ccr2, Cdkn1a, Cdkn2a, Cep63, Chac1, Cidea, Cidec, Creb3l2, Cxcl1, Cxcl14, Cxcl17, Cxcl2, Cxcl3, Cxcr2, Cyp4f18, Ddit3, Dnajb12, Edn2, Ednrb, Eef1e1, Eif2ak3, Enpp2, Fbxo31, Fcer1a, Fn1, Fpr3, Gpr35, Herpud1, Herpud2, Hgf, Hspa5, Il17b, Il1b, Il1r1, Il1rn, Il20, Il3, Il6, Irs2, Itga2, Itgb3, Manf, Mbtps2, Mmp9, Msh2, Mtor, Nbl1, Nfe2l2, Npm1, Nr4a1, Nupr1, Pacrg, Parp16, Pdgfra, Pf4, Phlda3, Pla2g7, Pparg, Ppbp, Ppp1r15a, Reg3b, Retnlg, Rpa2, S100a8, S100a9, Sell, Selp, Serpina3n, Serpine1, Sirt1, Slit2, Spp1, Stap1, Stc2, Syvn1, Thbs1, Tmem109, Tnf, Trem1, Trib3, Trim24, Uggt2, Upf3b, Wfs1 (PMID 30243991)

TAK-875 results in decreased expression of mRNA:
- Abcb11, Abcd2, Acad12, Acat3, Aif1, Arhgef1, Bdh2, Camk1d, Ccl9, Ccr7, Cd46, Cd59b, Cd74, Ces1d, Ces1f, Creb3l4, Cx3cr1, Cxcl10, Cxcl12, Cxcl9, Cxcr3, Cxcr5, Cyp4f14, Dbi, E2f1, E2f2, Echdc1, Ehhadh, Eif2ak4, Ell3, F3, F7, Fabp1, Foxm1, Fpr-rs6, Hacl1, Hc, Hsph1, Ifng, Il1a, Irs1, Ivd, Lrch1, Mrgpra3, Notch1, Pde4b, Pla2r1, Plcb1, S1pr1, Saa3, Scg2, Serpinb9, Shh, Srebf1, Stat5b, Steap3, Thy1, Tnfrsf1a, Vldlr, Xcl1 (PMID 30243991)

TAK-875 affects the expression of mRNA:
- Abcd1, Lpin2 (PMID 30243991)

TAK-875 results in increased expression of protein:
- Gpt (PMID 30243991)

Interactions in context:
- 4-phenylbutyric acid inhibits the reaction [TAK-875 results in increased expression of GPT protein] (PMID 30243991)

Effects on cell and tissue processes:
- TAK-875 results in increased leukocyte migration involved in inflammatory response, in Liver (PMID 30243991)
- TAK-875 results in increased necrotic cell death, in Liver (PMID 30243991)
